Organism: Cenarchaeum symbiosum (strain A)

Sub-pathway: 5-aminolevulinate from L-glutamyl-tRNA(Glu)
Step 1 of 2: Glutamyl-tRNA reductase, gene hemA (CENSYa_1403), UniProt A0RXF8, EC 1.2.1.70
  (S)-4-amino-5-oxopentanoate + tRNA(Glu) + NADP(+) = L-glutamyl-tRNA(Glu) + NADPH + H(+) [RHEA:12344]
  Evidence for the pathway: by sequence model
Step 2 of 2: Glutamate-1-semialdehyde 2,1-aminomutase 1, gene hemL1 (CENSYa_1357), UniProt A0RXB3, EC 5.4.3.8
  (S)-4-amino-5-oxopentanoate = 5-aminolevulinate [RHEA:14265]
  Cofactors: pyridoxal 5'-phosphate
  Location: Cytoplasm
  Evidence for the pathway: by sequence model
Step 2 of 2: Glutamate-1-semialdehyde 2,1-aminomutase 2, gene hemL2 (CENSYa_1168), UniProt O74038, EC 5.4.3.8
  (S)-4-amino-5-oxopentanoate = 5-aminolevulinate [RHEA:14265]
  Cofactors: pyridoxal 5'-phosphate
  Location: Cytoplasm

Pathway: protoporphyrin-IX biosynthesis (porphyrin-containing compound metabolism) in Cenarchaeum symbiosum (strain A).
